A glycan

Properties
* Mass: 529.5
* Composition: (D/LGalNAc)1 (Gal)1 (LFuc)1

The glycan described above: (D/LGalNAc)1 (Gal)1 (LFuc)1
KEGG glycan G09177

Cross-references
* CCSD
* GlyTouCan: G39614IV
* JCGGDB: JCGG-STR014539
